Candidate Homo sapiens genes, from OCR of the figure and alias matching: CASP8, CASP1, CASP7, CASP12, CASP10, CASP14, CASP6, NFKB1, CASP2, CASP4, CASP9, CASP3, CASP5, NT5C2

Caption: Nitric oxide signaling pathway. cGMP, cyclic guanosine monophosphate; GTP, guanosine triphosphate; GMP, guanosine monophosphate.
Paper: Improving outcomes after cardiac arrest using NO inhalation. Fumito Ichinose. Trends Cardiovasc Med. ;23(2):52-58. PMC3644182, Fig. 1
Pathway figure: Nitric oxide signaling pathway
